Pentostatin Drug Metabolism Action Pathway (SMP0143001, PW144669)

Organism: Homo sapiens
Category: Drug Action

Compounds and other labels in the diagram
Pentostatin